Pathway figure: Toward multifaceted roles of sucrose in the regulation of stomatal movement
Paper: Toward multifaceted roles of sucrose in the regulation of stomatal movement. V. F. Lima, et al. Plant Signal Behav. 2018;13(8):e1494468. PMC6149408, F2

Caption: Sucrose-induced stomatal closure representation.The upper figure shows a leaf transversal section demonstrating how the sucrose derived from photosynthetic activity of mesophyll cells can reach stomata apoplastic space via the transpiration stream., The lower figure, which is an augment of the stomata of the leaf transversal section, highlight two hypothesis regarding the mechanisms by which mesophyll-derived sucrose could induces stomatal closure. The first hypothesis, exemplified at the left guard cell of the stomata, suggest that the overaccumulation of sucrose in the apoplastic space would have an osmolytic effect in which the water potential (Ψw) of the apoplast would be reduced and become lower than the cytosolic Ψw leading to the efflux of water from guard cells and consequently stomatal closure., Alternatively, as demonstrated in the right guard cell of the stomata, sucrose would have a non-osmolytic role during stomatal closure., This hypothesis suggest that sucrose is degraded by invertase (INV) and sucrose synthase (SuSy) within guard cells and induces stomatal closure in a mechanism dependent of hexokinase (HXK) and mediated by abscisic acid (ABA). It remains unclear whether sucrose is degraded by apoplastic INV, which enable hexose to enter guard cells through hexose transporters, as well as whether this HXK and ABA signalling pathway induces ion efflux from guard cells. Although the hypotheses of sucrose-induced stomatal closure are discussed separately, it is noteworthy that they do not exclude each other and thus can occur simultaneously. Abbreviations: Suc, sucrose. Ions in the right guard cell: K+, potassium; Cl−, chloride; NO3−, nitrate; Mal−, malate.
